Fatty acid biosynthesis in Shigella sonnei (strain Ss046)

Class: Lipid metabolism

Member: Acyl carrier protein, gene acpP (SSON_1114), UniProt Q3Z323
  Location: Cytoplasm
  Function: Carrier of the growing fatty acid chain in fatty acid biosynthesis.
  Evidence for the pathway: by sequence model
Member: 3-hydroxydecanoyl-[acyl-carrier-protein] dehydratase, gene fabA (SSON_0958), UniProt Q3Z3G7, EC 4.2.1.59, 5.3.3.14
  a (3R)-hydroxyacyl-[ACP] = a (2E)-enoyl-[ACP] + H2O [RHEA:13097]
  (3R)-hydroxydecanoyl-[ACP] = (2E)-decenoyl-[ACP] + H2O [RHEA:41860]
  (2E)-decenoyl-[ACP] = (3Z)-decenoyl-[ACP] [RHEA:23568]
  Location: Cytoplasm
  Function: Necessary for the introduction of cis unsaturation into fatty acids. Catalyzes the dehydration of (3R)-3-hydroxydecanoyl-ACP to E-(2)-decenoyl-ACP and then its isomerization to Z-(3)-decenoyl-ACP. Can catalyze the dehydratase reaction for beta-hydroxyacyl-ACPs with saturated chain lengths up to 16:0, being most active on intermediate chain length.
  Evidence for the pathway: by sequence model
Member: Beta-ketoacyl-[acyl-carrier-protein] synthase III, gene fabH (SSON_1111), UniProt Q3Z326, EC 2.3.1.180
  malonyl-[ACP] + acetyl-CoA + H(+) = 3-oxobutanoyl-[ACP] + CO2 + CoA [RHEA:12080]
  Location: Cytoplasm
  Evidence for the pathway: by sequence model
